Transcription factor: SQSTM1 (sequestosome 1)
Species: Homo sapiens
Database: OmniPath curated transcription factor targets

Targets, with the resources that list them (2):
- KLF2 (KLF transcription factor 2): KEGG
- HEBP1 (heme binding protein 1): KEGG
